# Raet1b
Organism: Mus musculus
Protein name: Retinoic acid early-inducible protein 1-beta

Receptors in cell-cell communication lists:
- Klrk1+Hcst: listed by CellChatDB v2; NKG2D signalling; cell-cell contact; PMID 10894171, 24223579